taslactams biosynthetic gene cluster (FunBGCs FBGC00256)

Organism: Fusarium oxysporum f. sp. lycopersici MN25
Core enzymes: NRPS-PKS

Genes, in cluster order
- FoTAS1 (FOWG_04281; EWZ97080.1; 1572 aa, +): nonribosomal peptide synthetase-polyketide synthase FoTAS1

References: PMID 36692171, doi:10.1021/acschembio.2c00830